# 1-O-alkyl-sn-glycero-3-phosphate

SwissLipids class SLM:000000451.
Abbreviation: LPA(O-)
Synonyms: Lysophosphatidate (O-)
Parent class: 1-O-alkylglycero-3-phosphate
Formula: C3H6O6PR
SMILES: O[C@H](CO[*])COP([O-])([O-])=O
ChEBI: CHEBI:58014
Lipid structures in the class: 18
PMIDs: 22627129